Biosynthesis of antibiotics in Papiliotrema laurentii (part 1 of 2)
Subsystem of papla-GEM, a genome-scale metabolic model of Papiliotrema laurentii. It holds 265 reactions and 178 genes.

reaction | equation | compartment | EC | gene rule | PMID
2-deoxy-D-arabino-heptulosonate 7-phosphate synthetase | D-erythrose 4-phosphate + H2O + phosphoenolpyruvate → 7-phospho-2-dehydro-3-deoxy-D-arabino-heptonic acid + phosphate | mitochondrion | 2.5.1.54 | PAPLA_02669 or PAPLA_06302 | -
2-oxo-4-methyl-3-carboxypentanoate decarboxylation | (2S)-2-isopropyl-3-oxosuccinate + H+ → 4-methyl-2-oxopentanoate + CO2 | cytoplasm | 2.6.1.42 | PAPLA_03250 | -
4-methyl-2-oxopentanoate decarboxylase | 4-methyl-2-oxopentanoate + H+ → 3-methylbutanal + CO2 | cytoplasm | 4.1.1.- | PAPLA_01152 | -
aldehyde dehydrogenase (isoamyl alcohol, NAD) | 3-methylbutanal + H+ + NADH → isoamylol + NAD | cytoplasm | 1.1.1.-, 1.1.1.1, 1.1.1.284 | PAPLA_02635 or PAPLA_04110 | -
aldehyde dehydrogenase (isoamyl alcohol, NADP) | 3-methylbutanal + H+ + NADPH → isoamylol + NADP(+) | cytoplasm | 1.1.1.2 | PAPLA_00744 or PAPLA_01225 or PAPLA_02850 or PAPLA_03428 | -
aldehyde dehydrogenase (acetaldehyde, NADP) | acetaldehyde + H2O + NADP(+) → acetate + 2 H+ + NADPH | cytoplasm | 1.2.1.4 | PAPLA_01760 or PAPLA_02435 or PAPLA_03515 or PAPLA_04152 or PAPLA_04722 or PAPLA_05667 | -
acetyl-CoA synthetase | acetate + ATP + CoA → acetyl-CoA + AMP + diphosphate | cytoplasm | 6.2.1.1 | PAPLA_05332 | -
acetyl-CoA C-acetyltransferase | 2 acetyl-CoA → acetoacetyl-CoA + CoA | cytoplasm | 2.3.1.9 | PAPLA_00899 or PAPLA_01492 or PAPLA_01644 | -
hydroxymethylglutaryl CoA synthase | acetoacetyl-CoA + acetyl-CoA + H2O → 3-hydroxy-3-methylglutaryl-CoA + CoA + H+ | cytoplasm | 2.3.3.10 | PAPLA_04117 | -
hydroxymethylglutaryl CoA reductase | 3-hydroxy-3-methylglutaryl-CoA + 2 H+ + 2 NADPH → (R)-mevalonate + CoA + 2 NADP(+) | cytoplasm | 1.1.1.34 | PAPLA_02600 | -
mevalonate kinase (atp) | (R)-mevalonate + ATP → (R)-5-phosphomevalonic acid + ADP + H+ | cytoplasm | 2.7.1.36 | PAPLA_02274 | -
phosphomevalonate kinase | (R)-5-phosphomevalonic acid + ATP → (R)-5-diphosphomevalonic acid + ADP | cytoplasm | 2.7.4.2 | PAPLA_05617 | -
mevalonate pyrophoshate decarboxylase | (R)-5-diphosphomevalonic acid + ATP → ADP + CO2 + isopentenyl diphosphate + phosphate | cytoplasm | 4.1.1.33 | PAPLA_02939 | -
dimethylallyltranstransferase | isopentenyl diphosphate + prenyl diphosphate(3-) → diphosphate + geranyl diphosphate | cytoplasm | 2.5.1.1, 2.5.1.10 | PAPLA_00114 | -
geranyltranstransferase | geranyl diphosphate + isopentenyl diphosphate → farnesyl diphosphate + diphosphate | cytoplasm | 2.5.1.1, 2.5.1.10 | PAPLA_00114 | -
farnesyltranstransferase | farnesyl diphosphate + isopentenyl diphosphate → geranylgeranyl diphosphate + diphosphate | cytoplasm | 2.5.1.-, 2.5.1.1, 2.5.1.10, 2.5.1.29 | PAPLA_03565 | -
squalene synthase | 2 farnesyl diphosphate + H+ + NADPH → 2 diphosphate + NADP(+) + squalene | cytoplasm | 2.5.1.21 | PAPLA_00739 | -
aldehyde dehydrogenase (indole-3-acetaldehyde, NADP) | H2O + indol-3-ylacetaldehyde + NADP(+) → 2 H+ + indole-3-acetate + NADPH | cytoplasm | 1.2.1.4 | PAPLA_01760 or PAPLA_02435 or PAPLA_03515 or PAPLA_04152 or PAPLA_04722 or PAPLA_05667 | -
C-3 sterol dehydrogenase | NADP(+) + zymosterol intermediate 1c → CO2 + H+ + NADPH + zymosterol intermediate 2 | cytoplasm | 1.1.1.170 | PAPLA_01122 | -
C-3 sterol keto reductase (zymosterol) | H+ + NADPH + zymosterol intermediate 2 → NADP(+) + zymosterol | cytoplasm | 1.1.1.270 | PAPLA_04309 | -
isocitrate dehydrogenase (NADP) | isocitrate + NADP(+) → 2-oxoglutarate + CO2 + NADPH | cytoplasm | 1.1.1.42 | PAPLA_03860 | -
2-aminoadipate transaminase | 2-oxoadipic acid + L-glutamate ⇌ 2-oxoglutarate + L-2-aminoadipate | cytoplasm | 2.6.1.39, 2.6.1.57, 2.6.1.7 | PAPLA_04670 | -
aspartate transaminase | 2-oxoglutarate + L-aspartate ⇌ L-glutamate + oxaloacetate | cytoplasm | 2.6.1.1 | PAPLA_05474 or PAPLA_05606 | -
histidinol-phosphate transaminase | 3-(imidazol-4-yl)-2-oxopropyl dihydrogen phosphate + L-glutamate → 2-oxoglutarate + L-histidinol phosphate | cytoplasm | 2.6.1.9 | PAPLA_03759 | -
glutamate synthase (NADH2) | 2-oxoglutarate + H+ + L-glutamine + NADH → 2 L-glutamate + NAD | cytoplasm | 1.4.1.14 | PAPLA_01292 | -
isoleucine transaminase | 2-oxoglutarate + L-isoleucine ⇌ (S)-3-methyl-2-oxopentanoate + L-glutamate | cytoplasm | 2.6.1.42 | PAPLA_03250 | -
3-methyl-2-oxopentanoate decarboxylase | (S)-3-methyl-2-oxopentanoate + H+ → 2-methylbutanal + CO2 | cytoplasm | 4.1.1.-, 4.1.1.1, 4.1.1.43, 4.1.1.74 | PAPLA_01152 | -
aldehyde dehydrogenase (2-methylbutanol, NAD) | 2-methylbutanal + H+ + NADH → 2-methylbutanol + NAD | cytoplasm | 1.1.1.-, 1.1.1.1, 1.1.1.284 | PAPLA_02635 or PAPLA_04110 | -
aldehyde dehydrogenase (2-methylbutanol, NADP) | 2-methylbutanal + H+ + NADPH → 2-methylbutanol + NADP(+) | cytoplasm | 1.1.1.-, 1.1.1.2 | PAPLA_00744 or PAPLA_01202 or PAPLA_01225 or PAPLA_02343 or PAPLA_02850 or PAPLA_03365 or PAPLA_03428 or PAPLA_03526 or PAPLA_03552 or PAPLA_04010 or PAPLA_04694 or PAPLA_04731 or PAPLA_06040 | -
phosphogluconate dehydrogenase | 6-phospho-D-gluconate + NADP(+) → CO2 + D-ribulose 5-phosphate + NADPH | cytoplasm | 1.1.1.44 | PAPLA_02151 | -
ribose-5-phosphate isomerase | D-ribulose 5-phosphate ⇌ ribose-5-phosphate | cytoplasm | 5.3.1.6 | PAPLA_02672 | -
phosphoribosylpyrophosphate synthetase | ATP + ribose-5-phosphate → AMP + H+ + PRPP | cytoplasm | 2.7.6.1 | PAPLA_00298 or PAPLA_00871 | -
anthranilate phosphoribosyltransferase | anthranilate + PRPP → diphosphate + N-(5-phospho-beta-D-ribosyl)anthranilate | cytoplasm | 2.4.2.18 | PAPLA_05600 | -
phosphoribosylanthranilate isomerase | N-(5-phospho-beta-D-ribosyl)anthranilate → 1-(2-carboxyphenylamino)-1-deoxy-D-ribulose 5-phosphate | cytoplasm | 5.3.1.24 | PAPLA_04177 | -
indole-3-glycerol-phosphate synthase | 1-(2-carboxyphenylamino)-1-deoxy-D-ribulose 5-phosphate + H+ → 1-C-(indol-3-yl)glycerol 3-phosphate + CO2 + H2O | cytoplasm | 4.1.1.48, 4.1.3.27 | PAPLA_04177 | -
tryptophan synthase (indoleglycerol phosphate) | 1-C-(indol-3-yl)glycerol 3-phosphate + L-serine → glyceraldehyde 3-phosphate + H2O + L-tryptophan | cytoplasm | 4.2.1.20 | PAPLA_02081 or PAPLA_05391 | -
fructose-bisphosphate aldolase | D-fructose 1,6-bisphosphate ⇌ dihydroxyacetone phosphate + glyceraldehyde 3-phosphate | cytoplasm | 4.1.2.13 | PAPLA_03603 | -
D-fructose 1-phosphate D-glyceraldehyde-3-phosphate-lyase | D-fructose 1-phosphate ⇌ D-glyceraldehyde + dihydroxyacetone phosphate | cytoplasm | 4.1.2.13 | PAPLA_03603 | -
sedoheptulose 1,7-bisphosphate D-glyceraldehyde-3-phosphate-lyase | sedoheptulose 1,7-bisphosphate ⇌ D-erythrose 4-phosphate + dihydroxyacetone phosphate | cytoplasm | 4.1.2.13 | PAPLA_03603 | -
3-deoxy-D-arabino-heptulosonate 7-phosphate synthetase | D-erythrose 4-phosphate + H2O + phosphoenolpyruvate → 7-phospho-2-dehydro-3-deoxy-D-arabino-heptonic acid + phosphate | cytoplasm | 2.5.1.54 | PAPLA_02669 or PAPLA_06302 | -
3-dehydroquinate synthase | 7-phospho-2-dehydro-3-deoxy-D-arabino-heptonic acid → 3-dehydroquinate + phosphate | cytoplasm | 1.1.1.25, 2.5.1.19, 2.7.1.71, 4.2.1.10, 4.2.3.4 | PAPLA_03734 | -
3-dehydroquinate dehydratase | 3-dehydroquinate → 3-dehydroshikimate + H2O | cytoplasm | 1.1.1.25, 2.5.1.19, 2.7.1.71, 4.2.1.10, 4.2.3.4 | PAPLA_03734 | -
shikimate dehydrogenase | 3-dehydroshikimate + H+ + NADPH → NADP(+) + shikimate | cytoplasm | 1.1.1.25, 2.5.1.19, 2.7.1.71, 4.2.1.10, 4.2.3.4 | PAPLA_03734 | -
prephenate dehydrogenase (NADP) | NADP(+) + prephenate → 3-(4-hydroxyphenyl)pyruvate + CO2 + NADPH | cytoplasm | 1.3.1.13 | PAPLA_02571 | -
tyrosine transaminase | 3-(4-hydroxyphenyl)pyruvate + L-glutamate ⇌ 2-oxoglutarate + L-tyrosine | cytoplasm | 2.6.1.39, 2.6.1.57 | PAPLA_03757 | -
L-erythro-4-hydroxyglutamate:2-oxoglutarate aminotransferase | 2-oxoglutarate + erythro-4-hydroxy-L-glutamic acid → 4-hydroxy-2-oxoglutarate + L-glutamate | cytoplasm | 2.6.1.1 | PAPLA_05474 or PAPLA_05606 | -
leucine transaminase | 2-oxoglutarate + L-leucine ⇌ 4-methyl-2-oxopentanoate + L-glutamate | cytoplasm | 2.6.1.42 | PAPLA_03250 | -
phenylalanine transaminase | 2-oxoglutarate + L-phenylalanine ⇌ keto-phenylpyruvate + L-glutamate | cytoplasm | 2.6.1.39, 2.6.1.57 | PAPLA_03757 | -
phenylalanine transaminase | L-phenylalanine + pyruvate ⇌ keto-phenylpyruvate + L-alanine | cytoplasm | 2.6.1.57, 2.6.1.7 | PAPLA_03757 | -
tryptophan transaminase | keto-phenylpyruvate + L-tryptophan → indole-3-pyruvate + L-phenylalanine | cytoplasm | 2.6.1.57, 2.6.1.7 | PAPLA_03757 | -
indole-3-pyruvate decarboxylase | H+ + indole-3-pyruvate → CO2 + indol-3-ylacetaldehyde | cytoplasm | 4.1.1.-, 4.1.1.1, 4.1.1.43, 4.1.1.74 | PAPLA_01152 | -
aldehyde dehydrogenase (tryptophol, NAD) | H+ + indol-3-ylacetaldehyde + NADH → NAD + tryptophol | cytoplasm | 1.1.1.-, 1.1.1.1, 1.1.1.284 | PAPLA_02635 or PAPLA_04110 | -
alanine glyoxylate aminotransferase | glyoxylate + L-alanine → L-glycine + pyruvate | cytoplasm | 2.6.1.44 | PAPLA_04226 | -
glycine hydroxymethyltransferase | L-serine + THF ⇌ 5,10-methylenetetrahydrofolate + H2O + L-glycine | cytoplasm | 2.1.2.1 | PAPLA_01106 | -
phosphoribosylglycinamidine synthetase | 5-phosphoribosylamine + ATP + L-glycine → 5-phospho-ribosyl-glycineamide + ADP + H+ + phosphate | cytoplasm | 6.3.3.1, 6.3.4.13 | PAPLA_03248 | -
glycinamide ribotide transformylase | 10-formyl-THF + 5-phospho-ribosyl-glycineamide → 5'-phosphoribosyl-N-formylglycineamide + H+ + THF | cytoplasm | 2.1.2.2 | - | -
5'-phosphoribosylformyl glycinamidine synthetase | 5'-phosphoribosyl-N-formylglycineamide + ATP + H2O + L-glutamine → 5'-phosphoribosyl-N-formylglycineamidine + ADP + H+ + L-glutamate + phosphate | cytoplasm | 6.3.5.3 | PAPLA_06146 | -
phopshoribosylaminoimidazole synthetase | 5'-phosphoribosyl-N-formylglycineamidine + ATP → 5'-phosphoribosyl-5-aminoimidazole + ADP + 2 H+ + phosphate | cytoplasm | 6.3.3.1, 6.3.4.13 | PAPLA_03248 | -
phosphoserine transaminase | 3-phospho-hydroxypyruvate + L-glutamate → 2-oxoglutarate + 3-phospho-serine | cytoplasm | 2.6.1.52 | PAPLA_00686 | -
ornithine transaminase | 2-oxoglutarate + ornithine → L-glutamate + L-glutamic 5-semialdehyde | cytoplasm | 2.6.1.13 | PAPLA_04295 | -
saccharopine dehydrogenase (NADP, L-glutamate forming) | H+ + L-allysine + L-glutamate + NADPH → H2O + L-saccharopine + NADP(+) | cytoplasm | 1.5.1.10 | PAPLA_00423 or PAPLA_04405 | -
saccharopine dehydrogenase (NAD, L-lysine forming) | H2O + L-saccharopine + NAD → 2-oxoglutarate + H+ + L-lysine + NADH | cytoplasm | 1.5.1.7 | PAPLA_02935 | -
tryptophan transaminase | 2-oxoglutarate + L-tryptophan → indole-3-pyruvate + L-glutamate | cytoplasm | 2.6.1.39, 2.6.1.57 | PAPLA_03757 | -
valine transaminase | 2-oxoglutarate + L-valine ⇌ 3-methyl-2-oxobutanoate + L-glutamate | cytoplasm | 2.6.1.42 | PAPLA_03250 | -
3-methyl-2-oxobutanoate decarboxylase | 3-methyl-2-oxobutanoate + H+ → CO2 + isobutyraldehyde | cytoplasm | 4.1.1.-, 4.1.1.1, 4.1.1.43, 4.1.1.74 | PAPLA_01152 | -
aldehyde dehydrogenase (isobutyl alcohol, NAD) | H+ + isobutyraldehyde + NADH → isobutanol + NAD | cytoplasm | 1.1.1.-, 1.1.1.1, 1.1.1.284 | PAPLA_02635 or PAPLA_04110 | -
aldehyde dehydrogenase (isobutyl alcohol, NADP) | H+ + isobutyraldehyde + NADPH → isobutanol + NADP(+) | cytoplasm | 1.1.1.2 | PAPLA_00744 or PAPLA_01225 or PAPLA_02850 or PAPLA_03428 | -
glutamate 5-kinase | ATP + L-glutamate → ADP + L-gamma-glutamyl phosphate | cytoplasm | 2.7.2.11 | - | -
glutamate-5-semialdehyde dehydrogenase | H+ + L-gamma-glutamyl phosphate + NADPH → L-glutamic 5-semialdehyde + NADP(+) + phosphate | cytoplasm | 1.2.1.41 | PAPLA_04838 | -
phosphoserine phosphatase (L-serine) | 3-phospho-serine + H2O → L-serine + phosphate | cytoplasm | 3.1.3.3 | PAPLA_01471 | -
cystathionine beta-synthase | L-homocysteine + L-serine → H2O + L-cystathionine | cytoplasm | 4.2.1.22 | PAPLA_04821 or PAPLA_05398 | -
cystathionine g-lyase | H2O + L-cystathionine → 2-oxobutanoate + ammonium + L-cysteine | cytoplasm | 4.4.1.1 | PAPLA_02274 or PAPLA_03380 | -
cystathionine gamma-synthase | L-cysteine + O-acetyl-L-homoserine → acetate + H+ + L-cystathionine | cytoplasm | 2.5.1.48 | PAPLA_00550 | -
O-succinylhomoserine lyase (L-cysteine) | L-cysteine + O-succinyl-L-homoserine ⇌ H+ + L-cystathionine + succinate | cytoplasm | 4.4.1.1 | PAPLA_00550 or PAPLA_02274 or PAPLA_03380 | -
L-serine deaminase | L-serine → ammonium + pyruvate | cytoplasm | 4.3.1.17, 4.3.1.19 | PAPLA_00968 | -
pyruvate decarboxylase | H+ + pyruvate → acetaldehyde + CO2 | cytoplasm | 4.1.1.-, 4.1.1.1, 4.1.1.43, 4.1.1.74 | PAPLA_01152 | -
acetaldehyde condensation | 2 acetaldehyde → (R)-acetoin | cytoplasm | 4.1.1.-, 4.1.1.1, 4.1.1.43, 4.1.1.74 | PAPLA_01152 | -
pyruvate decarboxylase (acetoin-forming) | acetaldehyde + H+ + pyruvate → (R)-acetoin + CO2 | cytoplasm | 4.1.1.-, 4.1.1.1, 4.1.1.43, 4.1.1.74 | PAPLA_01152 | -
alcohol dehydrogenase, (acetaldehyde to ethanol) | acetaldehyde + H+ + NADH → ethanol + NAD | cytoplasm | 1.1.1.1 | PAPLA_02635 | -
alcohol dehydrogenase (ethanol to acetaldehyde) | ethanol + NAD → acetaldehyde + H+ + NADH | cytoplasm | 1.1.1.1 | PAPLA_02635 | -
tyrosine transaminase | 3-(4-hydroxyphenyl)pyruvate + L-alanine ⇌ L-tyrosine + pyruvate | cytoplasm | 2.6.1.57, 2.6.1.7 | PAPLA_03757 | -
phosphoribosylaminoimidazolecarboxamide formyltransferase | 10-formyl-THF + AICAR ⇌ phosphoribosyl-formamido-carboxamide + THF | cytoplasm | 2.1.2.3, 3.5.4.10 | PAPLA_05237 | -
inosine monophosphate cyclohydrolase | phosphoribosyl-formamido-carboxamide ⇌ H2O + IMP | cytoplasm | 2.1.2.3, 3.5.4.10 | PAPLA_05237 | -
shikimate kinase | ATP + shikimate → 3-phosphoshikimic acid + ADP + H+ | cytoplasm | 1.1.1.25, 2.5.1.19, 2.7.1.71, 4.2.1.10, 4.2.3.4 | PAPLA_03734 | -
3-phosphoshikimate 1-carboxyvinyltransferase | 3-phosphoshikimic acid + phosphoenolpyruvate → 5-O-(1-carboxyvinyl)-3-phosphoshikimic acid + phosphate | cytoplasm | 1.1.1.25, 2.5.1.19, 2.7.1.71, 4.2.1.10, 4.2.3.4 | PAPLA_03734 | -
chorismate synthase | 5-O-(1-carboxyvinyl)-3-phosphoshikimic acid → chorismate + phosphate | cytoplasm | 4.2.3.5 | PAPLA_01890 | -
anthranilate synthase | chorismate + L-glutamine → anthranilate + H+ + L-glutamate + pyruvate | cytoplasm | 4.1.3.27 | PAPLA_05708 and PAPLA_04177 | -
chorismate mutase | chorismate → prephenate | cytoplasm | 5.4.99.5 | - | -
prephenate dehydratase | H+ + prephenate → CO2 + H2O + keto-phenylpyruvate | cytoplasm | 4.2.1.51 | PAPLA_05269 | -
transaldolase | glyceraldehyde 3-phosphate + sedoheptulose 7-phosphate ⇌ D-erythrose 4-phosphate + D-fructose 6-phosphate | cytoplasm | 2.2.1.2 | PAPLA_02567 | -
transketolase 2 | D-erythrose 4-phosphate + D-xylulose 5-phosphate ⇌ D-fructose 6-phosphate + glyceraldehyde 3-phosphate | cytoplasm | 2.2.1.1 | PAPLA_01204 or PAPLA_02392 or PAPLA_05246 | -
glucose-6-phosphate isomerase | D-glucose 6-phosphate ⇌ D-fructose 6-phosphate | cytoplasm | 5.3.1.9 | PAPLA_03864 | -
glutamine-fructose-6-phosphate transaminase | D-fructose 6-phosphate + L-glutamine → alpha-D-glucosamine 6-phosphate + L-glutamate | cytoplasm | 2.6.1.16 | PAPLA_03131 | -
phosphoglucosamine mutase | alpha-D-glucosamine 1-phosphate ⇌ alpha-D-glucosamine 6-phosphate | cytoplasm | 5.4.2.3 | PAPLA_05097 | -
mannose-6-phosphate isomerase | D-mannose 6-phosphate ⇌ D-fructose 6-phosphate | cytoplasm | 5.3.1.8 | PAPLA_05632 | -
phosphofructokinase | ATP + D-fructose 6-phosphate → ADP + D-fructose 1,6-bisphosphate + H+ | cytoplasm | 2.7.1.11 | PAPLA_01164 | -
fructose-bisphosphatase | D-fructose 1,6-bisphosphate + H2O → D-fructose 6-phosphate + phosphate | cytoplasm | 3.1.3.11 | PAPLA_04632 | -
glyceraldehyde-3-phosphate dehydrogenase | glyceraldehyde 3-phosphate + NAD + phosphate ⇌ 1,3-bisphospho-D-glycerate + H+ + NADH | cytoplasm | 1.2.1.12 | PAPLA_01396 | -
diphosphoglyceromutase | 1,3-bisphospho-D-glycerate ⇌ 2,3-bisphospho-D-glyceric acid + H+ | cytoplasm | 5.4.2.11 | - | -
phosphoglycerate kinase | 1,3-bisphospho-D-glycerate + ADP ⇌ 3-phosphonato-D-glycerate(3-) + ATP | cytoplasm | 2.7.2.3 | - | -
phosphoglycerate dehydrogenase | 3-phosphonato-D-glycerate(3-) + NAD → 3-phospho-hydroxypyruvate + H+ + NADH | cytoplasm | 1.1.1.399, 1.1.1.95 | PAPLA_05404 | -
phosphoglycerate mutase | 3-phosphonato-D-glycerate(3-) ⇌ 2-phospho-D-glyceric acid | cytoplasm | 5.4.2.11 | PAPLA_02614 | -
enolase | 2-phospho-D-glyceric acid ⇌ H2O + phosphoenolpyruvate | cytoplasm | 4.2.1.11 | - | -
pyruvate kinase | ADP + H+ + phosphoenolpyruvate → ATP + pyruvate | cytoplasm | 2.7.1.40 | PAPLA_05564 | -
transketolase 1 | D-xylulose 5-phosphate + ribose-5-phosphate ⇌ glyceraldehyde 3-phosphate + sedoheptulose 7-phosphate | cytoplasm | 2.2.1.1 | PAPLA_01204 or PAPLA_02392 or PAPLA_05246 | -
triose-phosphate isomerase | dihydroxyacetone phosphate ⇌ glyceraldehyde 3-phosphate | cytoplasm | 5.3.1.1 | PAPLA_00094 | -
phosphofructokinase (s7p) | ATP + sedoheptulose 7-phosphate → ADP + H+ + sedoheptulose 1,7-bisphosphate | cytoplasm | 2.7.1.11 | PAPLA_01164 | -
sedoheptulose bisphosphatase | sedoheptulose 1,7-bisphosphate → phosphate + sedoheptulose 7-phosphate | cytoplasm | 3.1.3.37 | PAPLA_05868 | -
phosphoribosylpyrophosphate amidotransferase | H2O + L-glutamine + PRPP → 5-phosphoribosylamine + diphosphate + L-glutamate | cytoplasm | 2.4.2.14 | PAPLA_00644 | -
phosphopentomutase | alpha-D-ribose 1-phosphate(2-) ⇌ ribose-5-phosphate | cytoplasm | 5.4.2.2, 5.4.2.7 | - | -
ribulose 5-phosphate 3-epimerase | D-ribulose 5-phosphate ⇌ D-xylulose 5-phosphate | cytoplasm | 5.1.3.1 | - | -
malate dehydrogenase, cytoplasmic | (S)-malate + NAD ⇌ H+ + NADH + oxaloacetate | cytoplasm | 1.1.1.37 | PAPLA_04948 or PAPLA_04982 | -
phosphoenolpyruvate carboxykinase | ATP + oxaloacetate → ADP + CO2 + phosphoenolpyruvate | cytoplasm | 4.1.1.49 | PAPLA_06248 | -
L-aminoadipate-semialdehyde dehydrogenase (NADPH) | ATP + H+ + L-2-aminoadipate + NADPH → AMP + diphosphate + L-allysine + NADP(+) | cytoplasm | 1.2.1.31, 1.2.1.95, 2.7.8.7 | PAPLA_01987 and PAPLA_05007 | -
S-adenosyl-methionine delta-24-sterol-c-methyltransferase | S-adenosyl-L-methionine + zymosterol → fecosterol + H+ + S-adenosyl-L-homocysteine | cytoplasm | 2.1.1.41 | PAPLA_03982 | -
C-8 sterol isomerase | fecosterol → episterol | cytoplasm | 5.-.-.- | PAPLA_05274 | -
C-5 sterol desaturase | episterol + H+ + NADPH + oxygen → ergosta-5,7,24(28)-trien-3beta-ol + 2 H2O + NADP(+) | cytoplasm | 1.14.19.20 | PAPLA_01518 | -
C-22 sterol desaturase (NADP) | ergosta-5,7,24(28)-trien-3beta-ol + H+ + NADPH + oxygen → ergosta-5,7,22,24(28)-tetraen-3beta-ol + 2 H2O + NADP(+) | cytoplasm | 1.14.19.41 | PAPLA_05766 | -
isopentenyl-diphosphate D-isomerase | isopentenyl diphosphate ⇌ prenyl diphosphate(3-) | cytoplasm | 5.3.3.2 | PAPLA_04351 | -
mevalonate kinase (ctp) | (R)-mevalonate + CTP → (R)-5-phosphomevalonic acid + CDP + H+ | cytoplasm | 2.7.1.36 | PAPLA_02274 | -
nucleoside diphosphate kinase | ATP + CDP → ADP + CTP | cytoplasm | 2.7.4.6 | PAPLA_01099 or PAPLA_04870 | -
mevalonate kinase (gtp) | (R)-mevalonate + GTP → (R)-5-phosphomevalonic acid + GDP + H+ | cytoplasm | 2.7.1.36 | PAPLA_02274 | -
mevalonate kinase (UTP) | (R)-mevalonate + UTP → (R)-5-phosphomevalonic acid + H+ + UDP | cytoplasm | 2.7.1.36 | PAPLA_02274 | -
homoserine O-trans-acetylase | acetyl-CoA + L-homoserine → CoA + O-acetyl-L-homoserine | cytoplasm | 2.3.1.31 | PAPLA_04327 | -
O-acetylhomoserine (thiol)-lyase | methanethiol + O-acetyl-L-homoserine → acetate + H+ + L-methionine | cytoplasm | 2.5.1.47, 2.5.1.49 | PAPLA_05226 | -
O-acetylhomoserine (thiol)-lyase | hydrogen sulfide + O-acetyl-L-homoserine → acetate + H+ + L-homocysteine | cytoplasm | 2.5.1.47, 2.5.1.49 | PAPLA_05226 | -
2-oxo-4-methyl-3-carboxypentanoate decarboxylation | (2S)-2-isopropyl-3-oxosuccinate + H+ → 4-methyl-2-oxopentanoate + CO2 | mitochondrion | 2.6.1.42 | PAPLA_03250 | -
leucine transaminase | 2-oxoglutarate + L-leucine ⇌ 4-methyl-2-oxopentanoate + L-glutamate | mitochondrion | 2.6.1.42 | PAPLA_03250 | -
acteylornithine transaminase | 2-acetamido-5-oxopentanoate + L-glutamate → 2-oxoglutarate + N(2)-acetyl-L-ornithine | mitochondrion | 2.6.1.11 | PAPLA_05430 | -
isoleucine transaminase | 2-oxoglutarate + L-isoleucine ⇌ (S)-3-methyl-2-oxopentanoate + L-glutamate | mitochondrion | 2.6.1.42 | PAPLA_03250 | -
aspartate transaminase | L-glutamate + oxaloacetate → 2-oxoglutarate + L-aspartate | mitochondrion | 2.6.1.1 | PAPLA_05055 or PAPLA_05474 or PAPLA_05606 | -
L-erythro-4-hydroxyglutamate:2-oxoglutarate aminotransferase | 2-oxoglutarate + erythro-4-hydroxy-L-glutamic acid → 4-hydroxy-2-oxoglutarate + L-glutamate | mitochondrion | 2.6.1.1 | PAPLA_05055 or PAPLA_05474 or PAPLA_05606 | -
N-acteylglutamate synthase | acetyl-CoA + L-glutamate → CoA + H+ + N-acetyl-L-glutamate | mitochondrion | 2.3.1.1, 2.3.1.35 | PAPLA_03121 | -